Pathway figure: Reaction pathway for the synthesis of (N-(2-hydroxypropyl)methacrylamide-stat-N-(3-aminopropyl)methacrylamide)-b-N-(3-dimethylaminopropyl)methacrylamide, (HPMA-stat-APMA)-b-DMAPMA copolymers and subsequent conjugation of folic acid
Paper: Facile Synthesis of Multivalent Folate-Block Copolymer Conjugates via Aqueous RAFT Polymerization: Targeted Delivery of siRNA and Subsequent Gene Suppression. Adam W. York, et al. Biomacromolecules. ;10(4):936-943. PMC2723843, S1
